RHO1 signalling

Organism: Drosophila melanogaster
Source: Reactome R-DME-450799

Spatzle (SPZ) dimer binding leads to Toll (TL) receptor homodimerisation and activation.
PMID: 17563758, 17574020

Part of: Activation of Downstream Effectors
Child pathways:
- Activation of RHO1 by FZ:DSH complex (followed by: Activation of non-muscle Myosin II; RHO1 GTPase cycle)
- RHO1 GTPase cycle (followed by: Inhibition of actin polymerization; Activation of RHO1 by FZ:DSH complex)
- Activation of non-muscle Myosin II (followed by: Regulation of non-muscle Myosin II)
- Regulation of non-muscle Myosin II (followed by: Activation of non-muscle Myosin II)
- Inhibition of actin polymerization

Members (sub-pathways included) (23): DAAM, MYPT-75D, Mbs, Mlc-c, Pp1-87B, Rho1, RhoGAPp190, RhoGDI, RhoGEF2, Rok, Vang, dgo, dsh, flw, frtz, fy, fz, in, mwh, pk, sqh, stan, zip